Sweetening Agents
Rattus norvegicus, Comparative Toxicogenomics Database, MeSH D013549

Sweetening Agents results in increased expression of protein:
- Ghrl, Lep (PMID 18627777)

Sweetening Agents results in decreased expression of mRNA:
- Npy, Pomc (PMID 18627777)

Sweetening Agents results in increased expression of mRNA:
- Cnr1 (PMID 18627777)

Sweetening Agents affects the expression of protein:
- Pyy (PMID 18627777)
